Oxalate degradation in Escherichia coli O45:K1 (strain S88 / ExPEC)

Class: Metabolic intermediate degradation

Sub-pathway: CO(2) and formate from oxalate
Step 1 of 2: Formyl-CoA:oxalate CoA-transferase, gene frc (ECS88_2569), UniProt B7MH34, EC 2.8.3.16
  formyl-CoA + oxalate = oxalyl-CoA + formate [RHEA:16545]
  Function: Involved in the catabolism of oxalate and in the adapatation to low pH via the induction of the oxalate-dependent acid tolerance response (ATR). Catalyzes the transfer of the CoA moiety from formyl-CoA to oxalate (By similarity).
  Evidence for the pathway: by sequence model
